Reaction: (R)-noradrenaline (MNXM31869) [side 1] = (R)-noradrenaline (MNXM31869) [side 2]
Mass and charge balanced. Transport between compartments.
Compounds:
- (R)-noradrenaline (MNXM31869; chebi:72587), C8H12NO3, charge 1, SMILES [NH3+]C[C@H](O)C1=CC=C(O)C(O)=C1

The same reaction in each source database:
- BiGG: Norepinephrine [model boundary] = Norepinephrine [cytosol]
- BiGG: Norepinephrine [model boundary] = Norepinephrine [extracellular]
- BiGG: Norepinephrine [cytosol] = Norepinephrine [extracellular]
- Rhea: (R)-noradrenaline(out) = (R)-noradrenaline(in)
- VMH: Norepinephrine [extracellular] => Norepinephrine [cytosol]

Names: DM nrpphr; Norepinephrine exchange; Norepinephrine uniport

Source identifiers: BiGG DM_nrpphr_c, BiGG EX_nrpphr_e, BiGG NRPPHRtu, Rhea 73871, VMH NRPPHRtu
MetaNetX MNXR102019
